# Testosterone decanoate
KEGG compound C14607
Also called: 17beta-Hydroxyandrost-4-en-3-one decanoate

Properties:
Formula: C29H46O3
Exact mass: 442.3447
Mol weight: 442.67

Comment:
Same as: D08573

Cross-references:
CAS: 5721-91-5
PubChem: 17395607
ChEBI: 35000
NIKKAJI: J225.117E
